Kinetic measurements of one enzymatic reaction
Mus musculus: Acyltransferases (EC 2.3.1), PTGS2 (P35354), Sphk1 (Q8CI15). Source: Neuronal SphK1 acetylates COX2 and contributes to pathogenesis in a model of Alzheimer's Disease (PMID 29662056).
  - forward direction; tissue neuron; activated by Sphingosine
Mus musculus: Acyltransferases (EC 2.3.1), Sphk1 (Q8CI15), PTGS2 (P35354). Source: Neuronal SphK1 acetylates COX2 and contributes to pathogenesis in a model of Alzheimer's Disease (PMID 29662056).
  - forward direction; tissue neuron; activated by Sphingosine

Reaction: Acetyl-CoA + Cyclooxygenase 2 <-> Coenzyme A + acetylated Cyclooxygenase 2 (SABIO-RK)